Automatic matches of the figure's words to Homo sapiens gene names (unchecked): NOTCH1, FBXW7, DTX1, HES4, MYC

Caption: Notch1 pathway. Notch1 ligand (DLL, JAG) on the sending cell (Signal Sending Cell). The Notch1 receptor is activated on the receiving cell (Signal Receiving Cell), undergoes endocytosis, and is processed by ADAM metalloprotease and γ-Secretase. The release of NICD into the cytoplasm allows it to translocate into the nucleus where it binds to CSL, MAML, and co-factors to modulate the expression of Notch1 target genes (i.e., HES4, DTX1, MYC) in cooperation with other transcriptional regulators. FBXW7 and PEST mediate NICD degradation
Paper: The Role of Notch Signaling and Gut Microbiota in Autoinflammatory Diseases: Mechanisms and Future Views. Vincenzo Giambra, et al. Biomedicines. 2025 Apr;13(4). PMC12024679, F2
Pathway figure: Notch1 pathway
